cyclin dependent kinase like 1
Class: enzyme
Family: Cyclin-dependent kinase-like (CDKL) family
Genes: human CDKL1; mouse Cdkl1; rat Cdkl1

Ligands:
compound 9b [PMID: 18986805] (inhibitor, inhibition; pIC50 7.2; human; PMID 18986805)